SIKE1 (suppressor of IKBKE 1)
Homo sapiens, PhosphoSitePlus regulatory sites

Protein type: Cell adhesion
UniProt: Q9BRV8

Modified sites with a known effect (1):
- S185 phosphorylation: KELRELLsISSESLQ | domain SIKE | function: molecular association, regulation | protein binding: TBK1 (disrupted) | note: decreases inhibitory activity of SIKE (induces IRF3 phosphorylation) | PMID 23649622
